Pathway figure: APP processing and the production of the amyloidB peptides
Paper: Structural and Functional Determinants of γ-Secretase, an Intramembrane Protease Implicated in Alzheimer’s Disease. Patrick C Fraering. Curr Genomics. 2007 Dec;8(8):531-549. PMC2647162, F1

Caption: APP processing and the production of the amyloid-β peptides. APP is synthesized as a type I transmembrane protein which initially undergoes cleavage at either α - or β-secretase sites to release large ectodomains, designated sAPPα or sAPPβ, respectively. Ectodomain shedding leaves membrane-embedded fragments, C99 (99-residue C-terminal APP fragment) or C83 (83-residue C-terminal APP fragment), which are substrates for γ-secretase cleavage. Proteolysis of C99 by γ-secretase promotes the extracellular release of the amyloidogenic fragments (Aβ, toxic pathway) whereas proteolysis of C83 by γ-secretase generates an N-terminally truncated and non- toxic Aβ protein of 3 kDa (P3, non-toxic pathway). Evidence suggests that the progressive accumulation/oligomerization/aggregation of Aβ in brain regions subserving memory and cognition is the primary cause of neurodegeneration in Alzheimer’s disease. Proteolysis of C99 and C83 by γ-secretase also releases the APP intracellular domain (AICD). Following association with the adaptor protein Fe65 and nuclear translocation, AICD is able to suppress the expression of the major apoE/lipoprotein receptor LRP1 by binding directly to its promoter []. Thus, APP processing is also involved in the regulation of brain apoE (a major genetic determinant of AD) and cholesterol metabolism.
